Automatic matches of the figure's words to Homo sapiens gene names (unchecked): G6PD, PGD, PPAT, TKT, SHMT1, PSPH, SHMT2, MTHFD2, FASN, ME1, GCLM, GCLC, GLS, TXN, UCP3

Caption: NRF2 positively (green) or negatively (red) regulates the expression of enzymes involved in numerous interrelated metabolic pathways. Enzyme abbreviations: ACC1, acetyl-CoA carboxylase 1; ACL, ATP-citrate lyase; CPT, carnitine plamitoyltransferase 1 and 2; ELOVL, fatty acid elongase; FADS, fatty acid desaturase; FASN, fatty acid synthase; G6PD, glucose-6-phosphate dehydrogenase; GCLC, glutamate-cysteine ligase, catalytic subunit; GCLM, glutamate-cysteine ligase, modifier subunit; GLS, glutaminase; GS, glutathione synthetase; IDH1, isocitrate dehydrogenase 1; ME1, malic enzyme 1; MTFHD2, methylenetetrahydrofolate dehydrogenase 2; PGD, 6-phosphogluconate dehydrogenase; PHGDH, phosphoglycerate dehydrogenase; PPAT, phosphoribosyl pyrophosphate amidotransferase; PSAT1, phosphoserine aminotransferase; PSPH, phosphoserine phosphatase; SCD1, stearoyl CoA desaturase; SHMT, serine hydroxymethyltransferase 1 and 2; TALDO, transaldolase; TKT, transketolase; TXN, thioredoxin; UCP3, uncoupling protein 3; xCT, glutamate/cystine antiporter. Metabolite abbreviations. Glycolysis: G6P, glucose-6-phosphate; F6P, fructose-6-phosphate; F1,6BP, fructose-1,6-bisphosphate; GA3P, glyceraldehyde-3-phosphate; 3PG, 3-phosphoglycerate; PEP, phosphoenol pyruvate. Pentose Phosphate Pathway: 6PGL, 6-phosphoglucono-δ-lactone; 6PG, 6-phosphogluconate. Purine synthesis: PRPP, 5-phospho-D-ribosyl-1-pyrophosphate; IMP, inosine monophosphate. Ser/Gly Synthesis: 3PHP, 3-phosphohydroxypyruvate; 3PSer, 3-phosphoserine; THF, tetrahydrofolate; MTHF, methylenetetrahydrofolate; 5,10-FTHF, 5,10-methenyl-tetrahydrofolate. β-Oxidation: Acyl-CoA, acyl-coenzyme A; Ac-CoA, acetyl-coenzyme A. Fatty Acid Synthesis: FA, fatty acid. Glutathione Synthesis: GSH, glutathione, reduced.
Paper: NRF2 and the hallmarks of cancer. Montserrat Rojo de la Vega, et al. Cancer Cell. 2018 Jul 9;34(1):21-43. PMC6039250, F5
Pathway figure: NRF2 and the hallmarks of cancer
